(3S)-2,3-epoxy-2,3-dihydrosqualene mutase (cyclizing, lupeol-forming)
KEGG reaction R06466

Equation
(S)-2,3-Epoxysqualene <=> Lupeol

Compounds
(S)-2,3-Epoxysqualene (C01054, C30H50O)
Lupeol (C08628, C30H50O)

Substrate-product pairs
(S)-2,3-Epoxysqualene / Lupeol (RC01864)

Pathways
Sesquiterpenoid and triterpenoid biosynthesis (map00909)
Biosynthesis of secondary metabolites (map01110)

Enzymes
lupeol synthase (EC 5.4.99.41)

Orthologs
lupeol synthase 2 (LUP2, K15815): Arabidopsis LUP2
lupeol synthase 1 (LUP1, K15816): Arabidopsis LUP1
lupeol synthase (LUS, K20659)

Cross-references
RHEA: 31386
